PRDM1 (PR/SET domain 1)
Homo sapiens, OmniPath curated transcription factor targets

Targets, with the resources that list them (49):
- AGO4 (argonaute RISC component 4): ENCODE-proximal
- AMIGO2 (adhesion molecule with Ig like domain 2): DoRothEA, ENCODE-proximal, ReMap
- ANKRD30BL (ankyrin repeat domain 30B like): ENCODE-proximal
- ANO3 (anoctamin 3): ENCODE-distal
- APOBR (apolipoprotein B receptor): ENCODE-distal
- APOL2 (apolipoprotein L2): DoRothEA, ENCODE-proximal, HOCOMOCO, JASPAR, ReMap
- BTN3A3 (butyrophilin subfamily 3 member A3): ENCODE-proximal
- C4BPB (complement component 4 binding protein beta): ENCODE-proximal
- CCL2 (C-C motif chemokine ligand 2): CollecTRI, CytReg, ExTRI, SIGNOR; PMID 19915049
- CCR7 (C-C motif chemokine receptor 7): ENCODE-distal
- CD19 (CD19 molecule): ENCODE-distal
- CIITA (class II major histocompatibility complex transactivator): ARACNe-GTEx, CollecTRI, DoRothEA, ExTRI, FANTOM4, GEREDB, SIGNOR, TRRUST; PMID 11101876, 11279146, 12626569, 16765445, 16982896, 17300840, 21216962, 23789844
- CORO1A (coronin 1A): ENCODE-distal
- DNAJC30 (DnaJ heat shock protein family (Hsp40) member C30): ENCODE-distal
- FANK1 (fibronectin type III and ankyrin repeat domains 1): ENCODE-proximal
- FNBP1 (formin binding protein 1): DoRothEA, ENCODE-distal, ReMap
- GCSAM (germinal center associated signaling and motility): CollecTRI, DoRothEA, TRRUST; PMID 21722313
- ID3 (inhibitor of DNA binding 3): CollecTRI, ENCODE-proximal, ExTRI; PMID 22057288
- IKZF3 (IKAROS family zinc finger 3): ENCODE-distal
- INPPL1 (inositol polyphosphate phosphatase like 1): ENCODE-proximal
- IRF4 (interferon regulatory factor 4): ENCODE-distal
- ITPR1 (inositol 1,4,5-trisphosphate receptor type 1): ENCODE-distal
- ITPRID2 (ITPR interacting domain containing 2): ENCODE-distal
- LMO2 (LIM domain only 2): CollecTRI, DoRothEA, TRRUST; PMID 21722313
- MKI67 (marker of proliferation Ki-67): CollecTRI, DoRothEA, ExTRI, NTNU.Curated, PAZAR, TRRUST; PMID 20530581
- MYC (MYC proto-oncogene, bHLH transcription factor): CollecTRI, DoRothEA, DoRothEA-A, ExTRI, FANTOM4, NTNU.Curated, SIGNOR, TRRUST; PMID 10713181, 11279146, 12032779, 12626569
- MYO16 (myosin XVI): DoRothEA, ENCODE-distal, ReMap
- NR4A3 (nuclear receptor subfamily 4 group A member 3): ENCODE-proximal
- OLR1 (oxidized low density lipoprotein receptor 1): ARACNe-GTEx, DoRothEA, ENCODE-proximal, ReMap
- PAX5 (paired box 5): CollecTRI, ExTRI, SIGNOR; PMID 12052884
- PCNA (proliferating cell nuclear antigen): CollecTRI, DoRothEA, ExTRI, HOCOMOCO, JASPAR, NTNU.Curated, TRRUST; PMID 20530581
- PDE4DIP (phosphodiesterase 4D interacting protein): ENCODE-proximal
- PRR5L (proline rich 5 like): DoRothEA, ENCODE-distal, ReMap
- REDIC1 (regulator of DNA class I crossover intermediates 1): ENCODE-distal
- RIC3 (RIC3 acetylcholine receptor chaperone): DoRothEA, ENCODE-proximal, ReMap
- SEC22B (SEC22 homolog B, vesicle trafficking protein): ENCODE-proximal
- SLC16A5 (solute carrier family 16 member 5): DoRothEA, ENCODE-proximal, ReMap
- SLC7A2 (solute carrier family 7 member 2): DoRothEA, ENCODE-proximal, ReMap
- SP110 (SP110 nuclear body protein): ENCODE-proximal
- SPI1 (Spi-1 proto-oncogene): ENCODE-distal
- STAR (steroidogenic acute regulatory protein): ENCODE-distal
- TCIM (transcriptional and immune response regulator): ENCODE-proximal
- TM4SF1 (transmembrane 4 L six family member 1): ENCODE-proximal
- TMEM52B (transmembrane protein 52B): ENCODE-proximal
- TRIM44 (TRIM family member 44): ENCODE-proximal
- USP20 (ubiquitin specific peptidase 20): ENCODE-distal
- VEZF1 (vascular endothelial zinc finger 1): ENCODE-proximal
- ZKSCAN2 (zinc finger with KRAB and SCAN domains 2): ENCODE-distal
- ZSCAN31 (zinc finger and SCAN domain containing 31): DoRothEA, ENCODE-proximal, JASPAR, ReMap
